LSM1 (SGD:S000003660)
GO-CAM causal activity model. Organism: Saccharomyces cerevisiae S288C.

Annotated activities:
- LSM1 has chromatin binding [PMID 23706738]
- LSM1 has mRNA binding [PMID 23222640]
- LSM1 acts in nuclear-transcribed mRNA catabolic process, deadenylation-dependent decay [PMID 10747033]
- LSM1 acts in deadenylation-dependent decapping of nuclear-transcribed mRNA [PMID 10761922]
Other statements:
- LSM1 (located in P-body) [PMID 12730603]
- LSM1 (located in cytoplasm) [PMID 22842922]
- LSM1 (located in nucleus) [PMID 23706738]
- LSM1 (part of Lsm1-7-Pat1 complex) [PMID 24139796]